Complex: SNARE complex (Snap47, Stx1a, Vamp2)
Organism: Rattus norvegicus
Source: CORUM 5.0

Subunits:
1. Snap47
2. Stx1a
3. Vamp2